PAWR
Organism: Homo sapiens
Identifier: Q96IZ0
Protein name: PRKC apoptosis WT1 regulator protein

Regulation collected from pathway and interaction resources:
1. DAPK3 (Death-associated protein kinase 3) acts on PAWR [HINT, HPRD, Lit-BM-17, PhosphoPoint, SPIKE, Sparser; PMID 12917339, 15001356, 10602480, 19625447]
2. PRKCZ (Protein kinase C zeta type) acts on PAWR [HINT, HPRD, InnateDB, Lit-BM-17, PhosphoPoint, Wang; PMID 16209943, 8797824, 11755531]
3. AKT1 (RAC-alpha serine/threonine-protein kinase) inhibits PAWR [InnateDB, SIGNOR; PMID 16209943, 21555373]
4. FBXO45 (F-box/SPRY domain-containing protein 1) inhibits PAWR [BioGRID, SIGNOR; PMID 28625975, 24992930]
5. CSNK2A1 (Casein kinase II subunit alpha) acts on PAWR [ELM, PhosphoSite, iPTMnet; PMID 24457960]
6. MYCBP2+SKP1 complex inhibits PAWR [SIGNOR; PMID 24992930]
7. Signalling regulators without a cited paper, each acts on PAWR: PRKCI [PhosphoPoint]; ROCK1 [PhosphoSite]
8. FOXP3 (Forkhead box protein P3) regulates transcription of PAWR [HTRIdb; PMID 20554955]
9. HOXC11 (Homeobox protein Hox-C11) represses transcription of PAWR [ExTRI, NTNU.Curated; PMID 24648347]
10. T-ALL-R-lncR1 acts on PAWR [ncRDeathDB; PMID 23906015]
11. Phosphorylation at Thr163 by ROCK1 [PhosphoSite]
12. Phosphorylation at Ser231 by CSNK2A1 [PhosphoSite]
13. Binding partners, no direction known: ATP5F1C [HPRD, SPIKE; PMID 16169070]; F2R [Cui2007, Wang]; HSPA5 [HPRD, SPIKE; PMID 19632185]; PAWR [HINT, HPRD; PMID 11382383, 15090548]; RRAS2 [HPRD, SPIKE; PMID 16169070]; SPSB1 [ELM, HINT, LMPID, Lit-BM-17; PMID 20561531]; SPSB2 [ELM, HINT, LMPID; PMID 20561531, 33961781]; SPSB4 [ELM, HINT, LMPID; PMID 20561531, 33961781]; THAP1 [HPRD, Lit-BM-17; PMID 12717420]

Intercellular roles and location: intracellular, receptor
NetPath pathways: Interleukin-4 (IL-4)